Pathway figure: Integrated Network Pharmacology Analysis and Experimental Validation to Investigate the Molecular Mechanism of Triptolide in the Treatment of Membranous Nephropathy
Paper: Integrated Network Pharmacology Analysis and Experimental Validation to Investigate the Molecular Mechanism of Triptolide in the Treatment of Membranous Nephropathy. Ping Na Zhang, et al. Drug Des Devel Ther. 2022;16:4061-4076. PMC9701458, F4
Text mining of the figure suggests these Homo sapiens genes: KDR, RBP4, AKT2, LYZ, EGFR, CCR2, CFB, HRAS, AKT1, MAPK8, TEK, MMP8, MMP9, FLT1, TTR, AOC3, WAS, MMP3, GP1BA, ESR1, CNR1, MAPK1, ACE, ROCK1, VDR, CYP3A4, FOLH1, HSP90AA1, SYK, RHOA, SLC5A2, ADAM10, ITGB3, NFKB1, SPHK1, PLAU, MMP2, CCR1, ERBB4, HMGCR, REN, HIF1A, BCL2L1, CYP1A2, PLA2G4A, FGFR1, PIK3CG, NOS3, ALB, GSTM1, HSPA8, ADRB2, RAF1, LCN2, CDC42, CDK5, MAP2K1, INSR, BCL2, ITGA4, PDGFRB, STAT3, TGFBR1, CCR5, NOS2, TLR4, SELE, CYP2C9, HPRT1, IL2, STING1, JAK2, RAC1, MTOR, SLC22A12, APRT, CASP8, RAB11A, PPARG, PRKCA, MMP16, CASP1, SOD2, F2, HSPA4, TAP1, SERPINE1, CASP3, DPP4, PTK2, FGFR2, ITGB1, PIK3R1, PRKCD, CFTR, BTK, PGR, ZAP70, PPIA, ACHE, MIF, F10, MME, PTGS1, SRC, CCL5, SLC9A1, ADRB1, PTGS2, BRAF, GRIN1

Caption: “Target-Pathway” Network of triptolide against MN. (A) The nodes in the network display targets and the signaling pathways in triptolide and MN are represented by the triangle nodes. (B) The targets of triptolide enrichment in the PI3K/AKT signaling pathway. The dark Orange targets enriched by top 10 targets that were screened according to their MCC score and PI3K/AKT signaling pathway together.
